Reaction: hydrogencarbonate (MNXM1094693) [side 1] + Sulfochenodeoxycholate (MNXM163000) [side 2] = hydrogencarbonate (MNXM1094693) [side 2] + Sulfochenodeoxycholate (MNXM163000) [side 1]
Mass and charge balanced. Transport between compartments.
Compounds:
- hydrogencarbonate (MNXM1094693; chebi:17544), CHO3, charge -1, SMILES [H]OC(=O)[O-]
- Sulfochenodeoxycholate (MNXM163000; biggM:HC02220), C24H40O7S, charge 0, SMILES C[C@H](CCC(=O)O)[C@H]1CC[C@H]2[C@@H]3C(O)C[C@@H]4C[C@H](OS(=O)(=O)O)CC[C@]4(C)[C@H]3CC[C@]12C

The same reaction in each source database:
- BiGG: Bicarbonate [extracellular] + Sulfochenodeoxycholate [cytosol] = Bicarbonate [cytosol] + Sulfochenodeoxycholate [extracellular]

Names: Chenodeoxycholic acid 3-sulfate transport via bicarbonate countertransport

Source identifiers: BiGG HC02220t
MetaNetX MNXR158094
